A KEGG ortholog group

## Pathways
  Cornified envelope formation (map04382)

This ortholog is protein S100-A16.
KEGG ortholog K23768
Symbol: S100A16, S100F

## Genes in model organisms
  Homo sapiens (human): S100A16
  Mus musculus (house mouse): S100a16
  Rattus norvegicus (rat): S100a16
  Danio rerio (zebrafish): si:ch211-105c13.3, s100u

## Cross-references
  TC: 8.A.81.1.3

## References
  Marenholz I and Heizmann CW. S100A16, a ubiquitously expressed EF-hand protein which is up-regulated in tumors. Biochem Biophys Res Commun 313:237-44 (2004) doi:10.1016/j.bbrc.2003.11.115
